Lagging strand synthesis

Organism: Oryza sativa
Source: Plant Reactome R-OSA-9675885

Synthesis of lagging strand involves semidiscontinuous replication of DNA, which generates short DNA fragments called Okazaki fragments. Polymerase activity is similar on both leading and lagging strand but as POLD extends the Okazaki fragment, it encounters the 5' end of the downstream replication product and displaces it from the template strand, generating a flap. The flap is then cleaved to generate a nick, which is ligated to form the intact nascent strand.
References, PMID: 17556508

Part of: DNA strand Elongation

Steps in order:

Step 1: Formation of Okazaki fragments
Equation: Processive complex -> Processive complex:Okazaki fragment
Location: nucleoplasm
Catalyst: DNA polymerase delta tetramer, DNA-directed DNA polymerase activity (EC 2.7.7.7)
Where:
  Processive complex = complex of DNA polymerase delta tetramer, RNA primer:DNA primer:origin duplex:PCNA homotrimer
  DNA polymerase delta tetramer = complex of POLD1, POLD2, POLD3 (Os01g0204000), POLD4 (Os09g0520100)
  RNA primer:DNA primer:origin duplex:PCNA homotrimer = complex of RNA primer:origin duplex:DNA primer, PCNA homotrimer
  RNA primer:origin duplex:DNA primer = complex of DNA primer, RNA primer:origin duplex:DNA polymerase alpha:primase complex
  RNA primer:origin duplex:DNA polymerase alpha:primase complex = complex of RNA primer, origin of replication, DNA polymerase alpha:primase
  DNA polymerase alpha:primase = complex of POLA1 (Os01g0868300), POLA2 (Os12g0242900), POLA3 (Os07g0406800), POLA4 (Os05g0358200)
  PCNA homotrimer = complex of 3 PCNA (Os02g0805200)
  Processive complex:Okazaki fragment = complex of Processive complex, Okazaki fragment
Follows, from another pathway: Formation of Processive complex (in Leading strand synthesis)
Leads to: step 2

Step 2: Formation of Flap intermediate
Equation: Processive complex:Okazaki fragment -> Processive complex:Okazaki fragment:Flap
Location: nucleoplasm
Where:
  Processive complex:Okazaki fragment:Flap = complex of Processive complex:Okazaki fragment, Flap
Leads to: step 3

Step 3: Binding of RPA to the Flap
Equation: RPA-C + Processive complex:Okazaki fragment:Flap -> Processive complex:Okazaki fragment:Flap:RPA heterotrimer
Location: nucleoplasm
Where:
  RPA-C = complex of RPA3, RPA1C, RPA2C
  Processive complex:Okazaki fragment:Flap:RPA heterotrimer = complex of Processive complex:Okazaki fragment:Flap, RPA-C

Members (12): Os01g0204000, Os01g0868300, Os02g0805200, Os05g0358200, Os07g0406800, Os09g0520100, Os12g0242900, POLD1, POLD2, RPA1C, RPA2C, RPA3